Androgen receptor (AR) signaling pathway
Tamoxifen Resistance: Emerging Molecular Targets. Milena Rondón-Lagos, et al. Int J Mol Sci. 2016 Aug;17(8):1357. PMC5000752, F6

Androgen receptor (AR) signaling pathway. Ligand dependent and independent mechanisms. T: testosterone; DHT: 5-α dihydrotestosterone; HSP: heat shock protein; GF: growth factors; RTK: receptor tyrosine kinase.

Text mining of the figure suggests these Homo sapiens genes: AR, GRB2, SRC
